Myosin (muscle)
Signalling relations curated in SPIKE. Organism: Homo sapiens.

- Complex with members: ELC (muscle), RLC (muscle), MHC
- Downstream: Myosin (muscle) activates (+) Muscle Contraction by indirect [Horowitz 1996, PMID 8874491] [Sweeney 1993, PMID 8388631] [Hartshorne 1989, PMID 2694808]